YPL257W-A (SGD:S000007357)
Organism: Saccharomyces cerevisiae S288C
Type: Gene Ontology causal activity model

Annotated activities:
- YPL257W-A has RNA binding [sequence similarity: PMID 9582191]
- YPL257W-A acts in retrotransposition [sequence similarity: PMID 9582191]
Other statements:
- YPL257W-A (located in retrotransposon nucleocapsid) [sequence similarity: PMID 9582191]